Organism: Burkholderia cenocepacia (strain ATCC BAA-245 / DSM 16553 / LMG 16656 / NCTC 13227 / J2315 / CF5610) (Burkholderia cepacia (strain J2315))

Sub-pathway: L-arginine from L-ornithine and carbamoyl phosphate
Step 2 of 3: Argininosuccinate synthase, gene argG (BceJ2315_42060), UniProt B4EM48, EC 6.3.4.5
  L-citrulline + L-aspartate + ATP = 2-(N(omega)-L-arginino)succinate + AMP + diphosphate + H(+) [RHEA:10932]
  Location: Cytoplasm
  Evidence for the pathway: by sequence model
Step 3 of 3: Argininosuccinate lyase, gene argH (BceJ2315_25780), UniProt B4E8D2, EC 4.3.2.1
  2-(N(omega)-L-arginino)succinate = fumarate + L-arginine [RHEA:24020]
  Location: Cytoplasm
  Evidence for the pathway: by sequence model

Sub-pathway: N(2)-acetyl-L-ornithine from L-glutamate
Step 2 of 4: Acetylglutamate kinase, gene argB (BceJ2315_04940), UniProt B4E7Y8, EC 2.7.2.8
  N-acetyl-L-glutamate + ATP = N-acetyl-L-glutamyl 5-phosphate + ADP [RHEA:14629]
  Location: Cytoplasm
  Evidence for the pathway: by sequence model
Step 3 of 4: N-acetyl-gamma-glutamyl-phosphate reductase, gene argC (BceJ2315_34880), UniProt B4EG04, EC 1.2.1.38
  N-acetyl-L-glutamate 5-semialdehyde + phosphate + NADP(+) = N-acetyl-L-glutamyl 5-phosphate + NADPH + H(+) [RHEA:21588]
  Location: Cytoplasm
  Evidence for the pathway: by sequence model

Pathway: L-arginine biosynthesis (amino-acid biosynthesis) in Burkholderia cenocepacia (strain ATCC BAA-245 / DSM 16553 / LMG 16656 / NCTC 13227 / J2315 / CF5610) (Burkholderia cepacia (strain J2315)).
